Organism: Homo sapiens
Source: CollecTRI2
Regulator class: transcription cofactor
Content: signed links from curated resources and from text mining of abstracts (ExTRI2); counts in brackets are statements of an increase or a decrease

Activated targets (119):
- VCAM1 (vascular cell adhesion molecule 1): ExTRI2 (5 up, 0 down); PMID 35379776, 22269951
- BRCA2 (BRCA2 DNA repair associated): ExTRI2 (3 up, 0 down); PMID 6798890, 31884170, 6798993
- ACE2 (angiotensin converting enzyme 2): ExTRI2 (3 up, 0 down); PMID 37608279, 9537780, 36114164
- HOXA10 (homeobox A10): ExTRI2; PMID 36195592
- CDT1 (chromatin licensing and DNA replication factor 1): ExTRI2; PMID 20951943
- PDGFRA (platelet derived growth factor receptor alpha): ExTRI2; PMID 30057274
- WNT4 (Wnt family member 4): ExTRI2; PMID 36195592
- COL2A1 (collagen type II alpha 1 chain): ExTRI2; PMID 30858101
- CP (ceruloplasmin): ExTRI2; PMID 23261437
- IGFBP1 (insulin like growth factor binding protein 1): ExTRI2 (2 up, 0 down); PMID 36195592
- IBSP (integrin binding sialoprotein): ExTRI2; PMID 37593409
- HIF1A (hypoxia inducible factor 1 subunit alpha): ExTRI2 (6 up, 0 down); PMID 26187670, 25234597, 24121109, 22266372, 28115626, 37400960
- PFKM (phosphofructokinase, muscle): ExTRI2; PMID 28977470
- RNF168 (ring finger protein 168): ExTRI2 (2 up, 0 down); PMID 31533041
- CYP2B6 (cytochrome P450 family 2 subfamily B member 6): ExTRI2; PMID 25721668
- FOXO1 (forkhead box O1): ExTRI2; PMID 36195592
- TWIST1 (twist family bHLH transcription factor 1): ExTRI2 (3 up, 0 down); PMID 33045527, 35803962
- MDM2 (MDM2 proto-oncogene): ExTRI2; PMID 19528079
- CXCL11 (C-X-C motif chemokine ligand 11): ExTRI2 (4 up, 0 down); PMID 26901772
- KDM3A (lysine demethylase 3A): ExTRI2; PMID 34113620
- ST3GAL6 (ST3 beta-galactoside alpha-2,3-sialyltransferase 6): ExTRI2; PMID 28977470
- IL17A (interleukin 17A): ExTRI2; PMID 32191634
- MMP2 (matrix metallopeptidase 2): ExTRI2 (3 up, 0 down); PMID 29749478, 36331723
- CDH2 (cadherin 2): ExTRI2; PMID 33060569
- CDK4 (cyclin dependent kinase 4): ExTRI2; PMID 22726390
- ALPL (alkaline phosphatase, biomineralization associated): ExTRI2; PMID 37593409
- AR (androgen receptor): ExTRI2 (13 up, 0 down); PMID 32999000, 27546619, 6798993, 33854218, 6798890, 27183006
- TPI1 (triosephosphate isomerase 1): ExTRI2; PMID 20541591
- TGFB1 (transforming growth factor beta 1): ExTRI2; PMID 34761592
- IL13 (interleukin 13): ExTRI2; PMID 28588584
- ATR (ATR checkpoint kinase): ExTRI2 (2 up, 1 down); PMID 35757005, 38118413, 25970242
- KLF2 (KLF transcription factor 2): ExTRI2; PMID 37533053
- NR1I3 (nuclear receptor subfamily 1 group I member 3): ExTRI2 (2 up, 0 down); PMID 25721668
- WT1 (WT1 transcription factor): ExTRI2 (2 up, 0 down); PMID 34448450
- PHOSPHO1 (phosphoethanolamine/phosphocholine phosphatase 1): ExTRI2; PMID 37593409
- AKT1 (AKT serine/threonine kinase 1): ExTRI2 (4 up, 0 down); PMID 30461193, 33829865, 34103528, 35803962, 33495409, 27292259, 29679612
- REPIN1 (replication initiator 1): ExTRI2; PMID 28977470
- EGF (epidermal growth factor): ExTRI2; PMID 33910125
- DHX38 (DEAH-box helicase 38): ExTRI2; PMID 16699504
- CCNE1 (cyclin E1): ExTRI2 (3 up, 1 down); PMID 18404153, 30461193, 12101096, 34168658
- CDK2 (cyclin dependent kinase 2): ExTRI2; PMID 32020730, 34168658
- SMAD3 (SMAD family member 3): ExTRI2; PMID 36056082
- ATF1 (activating transcription factor 1): ExTRI2; PMID 36041632
- HSF1 (heat shock transcription factor 1): ExTRI2; PMID 10431096
- IGHD2-15 (immunoglobulin heavy diversity 2-15): ExTRI2; PMID 22726390
- STAT3 (signal transducer and activator of transcription 3): ExTRI2 (5 up, 0 down); PMID 34026434, 31959918
- IL2 (interleukin 2): ExTRI2 (3 up, 1 down); PMID 15654770, 34761592, 34716181, 28087667
- PRL (prolactin): ExTRI2 (2 up, 0 down); PMID 36195592
- IL10 (interleukin 10): ExTRI2; PMID 38156384
- BRCA1 (BRCA1 DNA repair associated): ExTRI2 (3 up, 0 down); PMID 6798890, 31884170, 6798993
- EWSR1 (EWS RNA binding protein 1): ExTRI2; PMID 36041632
- PLIN2 (perilipin 2): ExTRI2; PMID 35658060
- FOXP1 (forkhead box P1): ExTRI2 (2 up, 0 down); PMID 29876520, 29262329
- BIRC5 (baculoviral IAP repeat containing 5): ExTRI2; PMID 30885941
- TRNAU1AP (tRNA selenocysteine 1 associated protein 1): ExTRI2; PMID 28977470
- CDK6 (cyclin dependent kinase 6): ExTRI2; PMID 22726390
- EIF4E (eukaryotic translation initiation factor 4E): ExTRI2 (2 up, 0 down); PMID 26078354, 33577917, 36364261
- SREBF1 (sterol regulatory element binding transcription factor 1): ExTRI2; PMID 32091410
- KDM3B (lysine demethylase 3B): ExTRI2; PMID 34113620
- SOX9 (SRY-box transcription factor 9): ExTRI2 (2 up, 0 down); PMID 30858101
- TRPV1 (transient receptor potential cation channel subfamily V member 1): ExTRI2 (3 up, 0 down); PMID 37390022
- TRPV6 (transient receptor potential cation channel subfamily V member 6): ExTRI2; PMID 33142290
- MYC (MYC proto-oncogene, bHLH transcription factor): ExTRI2 (7 up, 4 down); PMID 25234597, 31822509, 31701767, 35339800, 30922330, 31694585, 38136401, 29185119 and 6 more
- MYOG (myogenin): ExTRI2 (3 up, 0 down); PMID 22193545, 17043109, 20947566, 19188441
- JMJD1C (jumonji domain containing 1C): ExTRI2; PMID 34113620
- BCL3 (BCL3 transcription coactivator): ExTRI2; PMID 24189068
- ZBTB16 (zinc finger and BTB domain containing 16): ExTRI2; PMID 34113620
- PTGS2 (prostaglandin-endoperoxide synthase 2): ExTRI2; PMID 37206565
- GPI (glucose-6-phosphate isomerase): ExTRI2; PMID 37882562
- KLF5 (KLF transcription factor 5): ExTRI2 (3 up, 0 down); PMID 37461162, 33972717
- PPARG (peroxisome proliferator activated receptor gamma): ExTRI2; PMID 22361822, 31371025
- CXCL10 (C-X-C motif chemokine ligand 10): ExTRI2 (7 up, 1 down); PMID 34476934, 24753255, 28302565
- CCND1 (cyclin D1): ExTRI2 (9 up, 1 down); PMID 25234597, 31822509, 26541651, 30461193, 28115626, 32020730, 33462997, 33416213 and 2 more
- SELE (selectin E): ExTRI2 (2 up, 0 down); PMID 22269951
- SHH (sonic hedgehog signaling molecule): ExTRI2; PMID 36299796
- VEGFA (vascular endothelial growth factor A): ExTRI2 (4 up, 0 down); PMID 36331723, 36720900, 30429891
- NHEJ1 (non-homologous end joining factor 1): ExTRI2; PMID 6798890, 6798993
- KLF4 (KLF transcription factor 4): ExTRI2; PMID 29185119, 26420673, 31101597, 32623319
- CSF2 (colony stimulating factor 2): ExTRI2; PMID 36941015
- LDHA (lactate dehydrogenase A): ExTRI2; PMID 36474242
- MMP9 (matrix metallopeptidase 9): ExTRI2 (2 up, 0 down); PMID 33060569, 36331723
- NUCLEOLIN (nucleolin multifunctional protein): ExTRI2; PMID 17974993, 30291252
- KDM6B (lysine demethylase 6B): ExTRI2; PMID 34113620
- IL6 (interleukin 6): ExTRI2 (4 up, 1 down); PMID 34476934, 37206565, 27860244, 28588584
- JAK3 (Janus kinase 3): ExTRI2; PMID 30323341
- SOX10 (SRY-box transcription factor 10): ExTRI2; PMID 29227283
- IL2RG (interleukin 2 receptor subunit gamma): ExTRI2; PMID 30323341
- FGFR3 (fibroblast growth factor receptor 3): ExTRI2 (5 up, 1 down); PMID 26078354, 26708443, 36927233, 29679612, 36364261
- RAD51 (RAD51 recombinase): ExTRI2 (3 up, 0 down); PMID 37861290, 6798890, 31884170, 37596538, 6798993
- PDCD4 (programmed cell death 4): ExTRI2; PMID 37399609
- ESR1 (estrogen receptor 1): ExTRI2; PMID 33416213
- TET1 (tet methylcytosine dioxygenase 1): ExTRI2; PMID 33953349
- VIM (vimentin): ExTRI2 (3 up, 0 down); PMID 36927233, 31851779, 35655230
- TNF (tumor necrosis factor): ExTRI2 (4 up, 3 down); PMID 36720900, 34522232, 34476934, 37206565, 34761592, 28588584
- XRCC4 (X-ray repair cross complementing 4): ExTRI2; PMID 6798890, 6798993
- RELA (RELA proto-oncogene, NF-kB subunit): ExTRI2; PMID 32368093
- CTNNB1 (catenin beta 1): ExTRI2 (5 up, 0 down); PMID 26541651, 32739429, 36927233, 31851779
- RAD51D (RAD51 paralog D): ExTRI2; PMID 6798890, 6798993
- SNAI1 (snail family transcriptional repressor 1): ExTRI2; PMID 35803962, 33060569
- RAD51AP1 (RAD51 associated protein 1): ExTRI2; PMID 6798890, 6798993
- STAT1 (signal transducer and activator of transcription 1): ExTRI2; PMID 34522232
- MMP1 (matrix metallopeptidase 1): ExTRI2; PMID 36331723
- FILIP1L (filamin A interacting protein 1 like): ExTRI2 (2 up, 0 down); PMID 32739429
- S1PR1 (sphingosine-1-phosphate receptor 1): ExTRI2; PMID 37533053
- PRKDC (protein kinase, DNA-activated, catalytic subunit): ExTRI2; PMID 6798890, 6798993
- E2F3 (E2F transcription factor 3): ExTRI2; PMID 32020730, 32494192
- ACLY (ATP citrate lyase): ExTRI2; PMID 36878903
- DNMT1 (DNA methyltransferase 1): ExTRI2; PMID 28588584
- DUSP14 (dual specificity phosphatase 14): ExTRI2 (3 up, 0 down); PMID 29920217
- MT1F (metallothionein 1F): ExTRI2; PMID 28115626
- FLT3 (fms related receptor tyrosine kinase 3): ExTRI2; PMID 26536822
- FOXP3 (forkhead box P3): ExTRI2; PMID 28588584, 33426818, 30800128
- PAX3 (paired box 3): ExTRI2; PMID 9165164
- LILRB4 (leukocyte immunoglobulin like receptor B4): ExTRI2; PMID 34712735
- WDR77 (WD repeat domain 77): ExTRI2; PMID 28115626
- MITF (melanocyte inducing transcription factor): ExTRI2; PMID 24098663, 29227283
- MYCN (MYCN proto-oncogene, bHLH transcription factor): ExTRI2; PMID 25475372, 38049564
- XRCC5 (X-ray repair cross complementing 5): ExTRI2; PMID 6798890, 6798993
- RSAD2 (radical S-adenosyl methionine domain containing 2): ExTRI2 (3 up, 0 down); PMID 28302565

Repressed targets (101):
- ALPI (alkaline phosphatase, intestinal): ExTRI2 (0 up, 3 down); PMID 25457166
- ALPP (alkaline phosphatase, placental): ExTRI2; PMID 37206565
- ATF4 (activating transcription factor 4): ExTRI2; PMID 35305370
- ATM (ATM serine/threonine kinase): ExTRI2 (1 up, 1 down); PMID 37861290, 35757005, 37541219
- AXIN2 (axin 2): ExTRI2; PMID 30885941
- BAX (BCL2 associated X, apoptosis regulator): ExTRI2; PMID 26420673
- BCL2L1 (BCL2 like 1): ExTRI2 (0 up, 2 down); PMID 30713476
- BGLAP (bone gamma-carboxyglutamate protein): ExTRI2; PMID 37206565
- BIRC2 (baculoviral IAP repeat containing 2): ExTRI2 (0 up, 2 down); PMID 30713476
- BMP2 (bone morphogenetic protein 2): ExTRI2; PMID 37206565
- BMP4 (bone morphogenetic protein 4): ExTRI2; PMID 27827819, 29950483
- BTG2 (BTG anti-proliferation factor 2): ExTRI2 (0 up, 2 down); PMID 29441724
- CAMK2N1 (calcium/calmodulin dependent protein kinase II inhibitor 1): ExTRI2 (0 up, 2 down); PMID 35624451
- CAMP (cathelicidin antimicrobial peptide): ExTRI2; PMID 30387140
- CASP1 (caspase 1): ExTRI2 (0 up, 4 down); PMID 34531375, 34811355
- CCNE2 (cyclin E2): ExTRI2; PMID 17974993
- CCNG1 (cyclin G1): ExTRI2 (0 up, 2 down); PMID 36400182
- CD274 (CD274 molecule): ExTRI2 (1 up, 4 down); PMID 34522232, 35111150
- CDH1 (cadherin 1): ExTRI2 (0 up, 7 down); PMID 31851779, 29846670, 18347060, 33953349, 33060569, 35655230, 35884488
- CDKN1A (cyclin dependent kinase inhibitor 1A): ExTRI2 (2 up, 5 down); PMID 26484239, 19528079, 32023548, 26028225, 25851901, 26420673, 35500745, 32292506
- CDKN1B (cyclin dependent kinase inhibitor 1B): ExTRI2 (1 up, 2 down); PMID 33896016, 24098663, 28115626
- CDKN1C (cyclin dependent kinase inhibitor 1C): ExTRI2 (1 up, 1 down); PMID 24477620, 32292506
- CDKN2B (cyclin dependent kinase inhibitor 2B): ExTRI2 (0 up, 7 down); PMID 33664859, 36400182
- CDKN2C (cyclin dependent kinase inhibitor 2C): ExTRI2; PMID 32292506
- CXCL8 (C-X-C motif chemokine ligand 8): ExTRI2 (2 up, 2 down); PMID 34476934, 27860244, 38156384
- CYP24A1 (cytochrome P450 family 24 subfamily A member 1): ExTRI2 (0 up, 2 down); PMID 25324546, 31868234
- DAP (death associated protein): ExTRI2; PMID 24189068
- DCTN6 (dynactin subunit 6): ExTRI2 (0 up, 2 down); PMID 24098663, 33896016
- DKK1 (dickkopf Wnt signaling pathway inhibitor 1): ExTRI2 (1 up, 4 down); PMID 33462997
- DKK3 (dickkopf Wnt signaling pathway inhibitor 3): ExTRI2 (1 up, 4 down); PMID 33462997
- E2F1 (E2F transcription factor 1): ExTRI2 (0 up, 5 down); PMID 37217036, 23292799, 26086249
- EP400 (E1A binding protein p400): ExTRI2; PMID 25970242
- FANCA (FA complementation group A): ExTRI2; PMID 37861290
- FBXW7 (F-box and WD repeat domain containing 7): ExTRI2; PMID 30922330, 29846670
- FTH1 (ferritin heavy chain 1): ExTRI2; PMID 32476555
- GAS1 (growth arrest specific 1): ExTRI2 (0 up, 3 down); PMID 32859041, 23580576
- GATA4 (GATA binding protein 4): ExTRI2 (0 up, 2 down); PMID 25012667
- GLI1 (GLI family zinc finger 1): ExTRI2 (3 up, 3 down); PMID 23928057, 30675521, 32859041
- GLP1R (glucagon like peptide 1 receptor): ExTRI2 (0 up, 3 down); PMID 28270438
- GOLGB1 (golgin B1): ExTRI2; PMID 26151339
- GZMB (granzyme B): ExTRI2; PMID 34522232
- HBG1 (hemoglobin subunit gamma 1): ExTRI2 (1 up, 6 down); PMID 30257864, 22689669, 23316703, 37307480, 28669403
- HMOX1 (heme oxygenase 1): ExTRI2 (1 up, 1 down); PMID 31885778
- HNF4A (hepatocyte nuclear factor 4 alpha): ExTRI2; PMID 31131056
- HOXA5 (homeobox A5): ExTRI2; PMID 24189068
- HOXA9 (homeobox A9): ExTRI2 (0 up, 3 down); PMID 33424610, 22269951
- HRK (harakiri, BCL2 interacting protein): ExTRI2; PMID 24189068
- ID2 (inhibitor of DNA binding 2): ExTRI2; PMID 22041901
- ID4 (inhibitor of DNA binding 4): ExTRI2; PMID 22041901
- IFNA1 (interferon alpha 1): ExTRI2 (0 up, 2 down); PMID 32641491
- IFNG (interferon gamma): ExTRI2; PMID 34522232
- IHH (Indian hedgehog signaling molecule): ExTRI2; PMID 31848143
- IL18 (interleukin 18): ExTRI2; PMID 34531375
- IL1B (interleukin 1 beta): ExTRI2 (2 up, 2 down); PMID 34476934, 37206565, 34531375
- IL5 (interleukin 5): ExTRI2; PMID 33465368
- IRX1 (iroquois homeobox 1): ExTRI2 (0 up, 4 down); PMID 29802960
- ITCH (itchy E3 ubiquitin protein ligase): ExTRI2 (0 up, 2 down); PMID 35658060
- IVL (involucrin): ExTRI2; PMID 22199349
- LATS2 (large tumor suppressor kinase 2): ExTRI2; PMID 7812261
- LDLR (low density lipoprotein receptor): ExTRI2; PMID 35065166
- MAP3K5 (mitogen-activated protein kinase kinase kinase 5): ExTRI2; PMID 26912789
- MAPK1 (mitogen-activated protein kinase 1): ExTRI2 (2 up, 2 down); PMID 33910125, 21993294
- MAPK8 (mitogen-activated protein kinase 8): ExTRI2; PMID 33142290
- MDM4 (MDM4 regulator of p53): ExTRI2 (1 up, 1 down); PMID 29946150, 34260915
- METTL3 (methyltransferase 3, N6-adenosine-methyltransferase complex catalytic subunit): ExTRI2; PMID 35482445
- MIR96 (microRNA 96): ExTRI2; PMID 25742700
- MKI67 (marker of proliferation Ki-67): ExTRI2; PMID 36110070
- MMP3 (matrix metallopeptidase 3): ExTRI2; PMID 30858101
- NANOG (Nanog homeobox): ExTRI2; PMID 25810472
- NFE2L2 (NFE2 like bZIP transcription factor 2): ExTRI2 (1 up, 2 down); PMID 31885778, 37380368
- NLRC5 (NLR family CARD domain containing 5): ExTRI2; PMID 32641491
- NPPB (natriuretic peptide B): ExTRI2; PMID 33424610
- NR1H3 (nuclear receptor subfamily 1 group H member 3): ExTRI2; PMID 32368093
- NRCAM (neuronal cell adhesion molecule): ExTRI2; PMID 38105619
- PAK3 (p21 (RAC1) activated kinase 3): ExTRI2; PMID 30858607
- PHLDA3 (pleckstrin homology like domain family A member 3): ExTRI2; PMID 37267517
- PIK3CA (phosphatidylinositol-4,5-bisphosphate 3-kinase catalytic subunit alpha): ExTRI2; PMID 37440906
- PIK3IP1 (phosphoinositide-3-kinase interacting protein 1): ExTRI2; PMID 37267517
- PNKP (polynucleotide kinase 3'-phosphatase): ExTRI2; PMID 37861290
- POU5F1 (POU class 5 homeobox 1): ExTRI2; PMID 29185119, 25810472
- PPARA (peroxisome proliferator activated receptor alpha): ExTRI2; PMID 29773653
- PPARGC1A (PPARG coactivator 1 alpha): ExTRI2; PMID 29773653
- PRDM1 (PR/SET domain 1): ExTRI2; PMID 34911774
- PTEN (phosphatase and tensin homolog): ExTRI2; PMID 27292259, 32292506
- PTPA (protein phosphatase 2 phosphatase activator): ExTRI2; PMID 33556161
- PTPRO (protein tyrosine phosphatase receptor type O): ExTRI2 (0 up, 2 down); PMID 25742700, 37267517
- RBL2 (RB transcriptional corepressor like 2): ExTRI2; PMID 24189068, 18694959, 21447565
- RORA (RAR related orphan receptor A): ExTRI2; PMID 36114756
- RUNX2 (RUNX family transcription factor 2): ExTRI2; PMID 37206565, 30256410
- SMAD7 (SMAD family member 7): ExTRI2, IntAct; PMID 19032343
- SNRPD1 (small nuclear ribonucleoprotein D1 polypeptide): ExTRI2; PMID 34107353
- SOX2 (SRY-box transcription factor 2): ExTRI2; PMID 25810472
- ST7 (suppression of tumorigenicity 7): ExTRI2 (1 up, 5 down); PMID 24453002, 15485929, 21447565, 17974993
- STC1 (stanniocalcin 1): ExTRI2 (0 up, 2 down); PMID 29721098, 33142290
- TGFBR2 (transforming growth factor beta receptor 2): ExTRI2; PMID 33995678
- TP53 (tumor protein p53): ExTRI2 (2 up, 5 down); PMID 19528079, 33416213, 31712395, 36167829, 26258414, 30184499, 30811983
- TP63 (tumor protein p63): ExTRI2 (0 up, 4 down); PMID 37364687, 32292506
- ULK1 (unc-51 like autophagy activating kinase 1): ExTRI2; PMID 36154574, 35758243, 37400460
- WIF1 (Wnt inhibitory factor 1): ExTRI2; PMID 30885941
- YAP1 (Yes1 associated transcriptional regulator): ExTRI2; PMID 7812261
- ZNF224 (zinc finger protein 224): ExTRI2; PMID 25585209

Targets with no sign in the literature, given a positive sign by the database's default rules (64):
- TRIM28 (tripartite motif containing 28): ExTRI2; PMID 25585209
- MBP (myelin basic protein): ExTRI2; PMID 11152681
- CTDP1 (CTD phosphatase 1): ExTRI2; PMID 15670829
- CTSB (cathepsin B): ExTRI2; PMID 30635341
- CORO1A (coronin 1A): ExTRI2; PMID 30256410
- S100A6 (S100 calcium binding protein A6): ExTRI2; PMID 9165164
- DLK1 (delta like non-canonical Notch ligand 1): ExTRI2; PMID 25681392
- LCE1C (late cornified envelope 1C): ExTRI2; PMID 29559659
- EGFR (epidermal growth factor receptor): ExTRI2; PMID 21258366
- ENO1 (enolase 1): ExTRI2; PMID 29501774, 36999124
- MIR30C1 (microRNA 30c-1): ExTRI2; PMID 32494192
- H2AX (H2A.X variant histone): ExTRI2; PMID 31533041
- SNAI2 (snail family transcriptional repressor 2): ExTRI2; PMID 35655230
- RBFOX2 (RNA binding fox-1 homolog 2): ExTRI2; PMID 37822160
- ZEB1 (zinc finger E-box binding homeobox 1): ExTRI2; PMID 35803962
- RIPK3 (receptor interacting serine/threonine kinase 3): ExTRI2; PMID 36658119
- WEE1 (WEE1 G2 checkpoint kinase): ExTRI2; PMID 6798993
- IFNA4 (interferon alpha 4): ExTRI2; PMID 33296647
- SKI (SKI proto-oncogene): ExTRI2; PMID 29227283
- NFKB1 (nuclear factor kappa B subunit 1): ExTRI2; PMID 18694959
- SNRPD3 (small nuclear ribonucleoprotein D3 polypeptide): ExTRI2; PMID 38049564
- TRPM4 (transient receptor potential cation channel subfamily M member 4): ExTRI2; PMID 34716181
- DVL1 (dishevelled segment polarity protein 1): ExTRI2; PMID 25970242
- CDC25C (cell division cycle 25C): ExTRI2; PMID 6798993
- RPS10 (ribosomal protein S10): ExTRI2; PMID 20159986
- KHSRP (KH-type splicing regulatory protein): ExTRI2; PMID 32468700
- RAF1 (Raf-1 proto-oncogene, serine/threonine kinase): ExTRI2; PMID 21917714
- RB1 (RB transcriptional corepressor 1): ExTRI2; PMID 18694959
- STK3 (serine/threonine kinase 3): ExTRI2; PMID 37905571
- ZNF326 (zinc finger protein 326): ExTRI2; PMID 28977470
- ATG5 (autophagy related 5): ExTRI2; PMID 36154574
- ILF3 (interleukin enhancer binding factor 3): ExTRI2; PMID 36040368
- CEBPB (CCAAT enhancer binding protein beta): ExTRI2; PMID 31371025
- CUL4A (cullin 4A): ExTRI2; PMID 35333690
- HBB (hemoglobin subunit beta): ExTRI2; PMID 19234465
- RIPK1 (receptor interacting serine/threonine kinase 1): ExTRI2; PMID 36658119
- MYOD1 (myogenic differentiation 1): ExTRI2; PMID 27782840
- FUS (FUS DNA/RNA binding protein): ExTRI2; PMID 37502925
- PDLIM5 (PDZ and LIM domain 5): ExTRI2; PMID 18347060
- FGF2 (fibroblast growth factor 2): ExTRI2; PMID 19086919
- G3BP1 (G3BP stress granule assembly factor 1): ExTRI2; PMID 28972166
- DLGAP5 (DLG associated protein 5): ExTRI2; PMID 34541678
- IL12B (interleukin 12B): ExTRI2; PMID 28739930
- TTR (transthyretin): ExTRI2; PMID 30127976
- CDK1 (cyclin dependent kinase 1): ExTRI2; PMID 6798993
- LSM11 (LSM11, U7 small nuclear RNA associated): ExTRI2; PMID 37215023, 37562960
- GH1 (growth hormone 1): ExTRI2; PMID 32209476
- RBL1 (RB transcriptional corepressor like 1): ExTRI2; PMID 18694959
- TP53BP1 (tumor protein p53 binding protein 1): ExTRI2; PMID 37596538, 28238654
- GLI2 (GLI family zinc finger 2): ExTRI2; PMID 32859041
- GLIPR1 (GLI pathogenesis related 1): ExTRI2; PMID 26988096
- BCL2 (BCL2 apoptosis regulator): ExTRI2; PMID 33416213
- NR3C1 (nuclear receptor subfamily 3 group C member 1): ExTRI2; PMID 37536978, 31499160
- CLC (Charcot-Leyden crystal galectin): ExTRI2; PMID 30635341
- MBD2 (methyl-CpG binding domain protein 2): ExTRI2; PMID 16428440
- BSCL2 (BSCL2 lipid droplet biogenesis associated, seipin): ExTRI2; PMID 33304767
- PIWIL1 (piwi like RNA-mediated gene silencing 1): ExTRI2; PMID 22318224
- REV3L (REV3 like, DNA directed polymerase zeta catalytic subunit): ExTRI2; PMID 32808744
- MCM7 (minichromosome maintenance complex component 7): ExTRI2; PMID 33675123
- KAT5 (lysine acetyltransferase 5): ExTRI2; PMID 33426818, 30184499
- CCNB2 (cyclin B2): ExTRI2; PMID 6798993
- TXNIP (thioredoxin interacting protein): ExTRI2; PMID 32023548
- IFNB1 (interferon beta 1): ExTRI2; PMID 33296647
- SLAMF7 (SLAM family member 7): ExTRI2; PMID 35757005

Regulator: PRMT5 (protein arginine methyltransferase 5)
